One subsystem of OptFlux repository model iMF721, a genome-scale metabolic model of an organism that the file does not name: 1 reaction and 1 gene.
The model file names no subsystems; reactions are grouped by the subsystem or pathway that their identifiers have in BiGG, VMH, KEGG or MetaCyc, so a group may be only a fragment of its pathway.

- FAD + Isobutyryl-CoA <-> FADH2 + Methacrylyl-CoA in the cytosol. 2-Methylpropanoyl-CoA:(acceptor) 2,3-oxidoreductase (EC 1.3.99.3), encoded by PSHAa1456.

Subsystem: L-valine degradation I